MNXR152720: L aminoadipate semialdehyde dehydrogenase NADPH

Reaction: diphosphate (MNXM11) + (S)-2-amino-6-oxohexanoate (MNXM1364547) + NADP(+) (MNXM5) + AMP (MNXM728294) = L-2-aminoadipate (MNXM1368894) + H(+) (MNXM1) + ATP (MNXM3) + NADPH (MNXM738702)
Mass and charge balanced.
Compounds:
- diphosphate (MNXM11; chebi:33019), HO7P2, charge -3, SMILES [H]OP(=O)([O-])OP(=O)([O-])[O-]
- (S)-2-amino-6-oxohexanoate (MNXM1364547; chebi:58321), C6H11NO3, charge 0, SMILES [NH3+][C@@H](CCCC=O)C(=O)[O-]
- NADP(+) (MNXM5; chebi:58349), C21H25N7O17P3, charge -3, SMILES NC(=O)C1=CC=C[N+]([C@@H]2O[C@H](COP(=O)([O-])OP(=O)([O-])OC[C@H]3O[C@@H](N4C=NC5=C4N=CN=C5N)[C@H](OP(=O)([O-])[O-])[C@@H]3O)[C@@H](O)[C@H]2O)=C1
- AMP (MNXM728294; chebi:456215), C10H12N5O7P, charge -2, SMILES NC1=NC=NC2=C1N=CN2[C@@H]1O[C@H](COP(=O)([O-])[O-])[C@@H](O)[C@H]1O
- L-2-aminoadipate (MNXM1368894; chebi:58672), C6H10NO4, charge -1, SMILES [NH3+][C@@H](CCCC(=O)[O-])C(=O)[O-]
- H(+) (MNXM1; mnx:PROTON), H, charge 1, SMILES [H+]
- ATP (MNXM3; chebi:30616), C10H12N5O13P3, charge -4, SMILES NC1=NC=NC2=C1N=CN2[C@@H]1O[C@H](COP(=O)([O-])OP(=O)([O-])OP(=O)([O-])[O-])[C@@H](O)[C@H]1O
- NADPH (MNXM738702; chebi:57783), C21H26N7O17P3, charge -4, SMILES NC(=O)C1=CN([C@@H]2O[C@H](COP(=O)([O-])OP(=O)([O-])OC[C@H]3O[C@@H](N4C=NC5=C4N=CN=C5N)[C@H](OP(=O)([O-])[O-])[C@@H]3O)[C@@H](O)[C@H]2O)C=CC1
EC numbers: 1.2.1.95 (L-2-aminoadipate reductase); 1.2.1.z

The same reaction in each source database:
- BiGG AASAD1 (L aminoadipate semialdehyde dehydrogenase NADPH): AMP C10H12N5O7P + Nicotinamide adenine dinucleotide phosphate + Diphosphate + L 2 Aminoadipate 6 semialdehyde C6H11NO3 = ATP C10H12N5O13P3 + H+ + Nicotinamide adenine dinucleotide phosphate - reduced + L 2 Aminoadipate C6H10NO4
- KEGG R11679 ((S)-2-amino-6-oxohexanoate:NADP+ oxidoreductase (ATP-forming)): L-2-Aminoadipate 6-semialdehyde + NADP+ + AMP + Diphosphate <=> L-2-Aminoadipate + NADPH + H+ + ATP
- MetaCyc RXN-16756: (S)-2-amino-6-oxohexanoate + AMP + diphosphate + NADP+ <= L-2-aminoadipate + ATP + NADPH + H+
- Rhea 46936: (S)-2-amino-6-oxohexanoate + AMP + diphosphate + NADP(+) = L-2-aminoadipate + NADPH + ATP + H(+)
- ModelSEED rxn09638 (L-aminoadipate-semialdehyde dehydrogenase; L-aminoadipate-semialdehyde dehydrogenase (NADPH); LYS2_1): ATP + NADPH + L-2-Aminoadipate = NADP + PPi + AMP + 2-Aminoadipate 6-semialdehyde
- ModelSEED rxn41952: NADP + PPi + AMP + Allysine = ATP + NADPH + L-2-Aminoadipate
